GLYCTK: innate immunity interactions
Curated in InnateDB. Organism: Homo sapiens.

- GLYCTK interacts with EGR1 (physical association; GLYCTK dna). chromatin immunoprecipitation assay, lymphocyte, chronic myeloid leukemia cell line, PMID 20690147